Caption: SBGN representation of the WNT/β-catenin signaling pathway generated by ChiBE () based on our BioPAX model. The highlighted part of the graph corresponds to the part of the BioPAX model depicted in Figure 8
Paper: BioASF: a framework for automatically generating executable pathway models specified in BioPAX. Reza Haydarlou, et al. Bioinformatics. 2016 Jun 15;32(12):i60-i69. PMC4908334, Fig. 7
Pathway figure: SBGN representation of the WNT/Beta-catenin signaling pathway generated by ChiBE () based on our BioPAX model
